L-leucine biosynthesis in Beutenbergia cavernae (strain ATCC BAA-8 / DSM 12333 / CCUG 43141 / JCM 11478 / NBRC 16432 / NCIMB 13614 / HKI 0122)

Class: Amino-acid biosynthesis

Sub-pathway: L-leucine from 3-methyl-2-oxobutanoate
Step 2 of 4: 3-isopropylmalate dehydratase small subunit, gene leuD (Bcav_1574), UniProt C5C3D1, EC 4.2.1.33
  (2R,3S)-3-isopropylmalate = (2S)-2-isopropylmalate [RHEA:32287]
  Evidence for the pathway: by sequence model
Step 3 of 4: 3-isopropylmalate dehydrogenase, gene leuB (Bcav_1417), UniProt C5C2I9, EC 1.1.1.85
  (2R,3S)-3-isopropylmalate + NAD(+) = 4-methyl-2-oxopentanoate + CO2 + NADH [RHEA:32271]
  Cofactors: Mg(2+), Mn(2+)
  Location: Cytoplasm
  Function: Catalyzes the oxidation of 3-carboxy-2-hydroxy-4-methylpentanoate (3-isopropylmalate) to 3-carboxy-4-methyl-2-oxopentanoate. The product decarboxylates to 4-methyl-2 oxopentanoate.
  Evidence for the pathway: by sequence model
